Pathway: phospholipid metabolism
Organism: Chlamydia trachomatis serovar L2b (strain UCH-1/proctitis)

Class: Lipid metabolism

Member: Phosphate acyltransferase, gene plsX (CTLon_0182), UniProt B0BAR8, EC 2.3.1.274
  a fatty acyl-[ACP] + phosphate = an acyl phosphate + holo-[ACP] [RHEA:42292]
  Location: Cytoplasm
  Evidence for the pathway: by sequence model
